Possible Homo sapiens genes, matched automatically to the figure's text: CDS1, CDS2, PGP, GLC1P

Caption: Biosynthetic pathway of thylakoid glycerolipids from phosphatidic acid (PA) in Arabidopsis thaliana. Lipid products and intermediates are shown in a box. Enzymes for each step are in bold; enzymes in black are localized in the plastid, whereas those in gray are in the endoplasmic reticulum. CDP cytidine 5′-diphosphate; CMP cytidine 5′-monophosphate; CTP cytidine 5′-triphosphate; DAG diacylglycerol; DGDG 1 α,β-digalactosyldiacylglycerol; DGDG 2 β, β-digalactosyldiacylglycerol; Gal galactose; Glc glucose; GlcA glucuronic acid; GlcADG glucuronosyldiacylglycerol; Glc1P glucose 1-phosphate; G3P glycerol 3-phosphate; MGDG monogalactosyldiacylglycerol; PG phosphatidylglycerol; PGP phosphatidylglycerophosphate; PPi pyrophosphate; SQ sulfoquinovose; SQDG sulfoquinovosyldiacylglycerol; TeDG tetragalactosyldiacylglycerol; TGDG trigalactosyldiacylglycerol; UDP uridine 5′-diphosphate
Paper: Role of membrane glycerolipids in photosynthesis, thylakoid biogenesis and chloroplast development. Koichi Kobayashi. J Plant Res. 2016;129(4):565-580. PMC5897459, F2
Pathway figure: Biosynthetic pathway of thylakoid glycerolipids from phosphatidic acid (PA) in Arabidopsis thaliana
